lactucin
Homo sapiens, Comparative Toxicogenomics Database, MeSH C516715

Lactucin results in decreased expression of protein:
- CCNB1, CCND1, CDK2, CDK4 (PMID 36364182)
- BCL2 (PMID 34302634)

Lactucin results in increased expression of protein:
- BAX, CDKN1A, PTEN, TP53 (PMID 36364182)

Lactucin binds to protein:
- LDHA, PGM1, PKM (PMID 36364182)

Lactucin results in increased cleavage of protein:
- CASP3, PARP1 (PMID 34302634)

Lactucin results in decreased expression of mRNA:
- BCL2 (PMID 34302634)

Interactions in context:
- lactucin inhibits the reaction [Fatty Acids, Nonesterified results in increased expression of ADAM17 mRNA] (PMID 36055749)
- lactucin inhibits the reaction [[[Palmitic Acid co-treated with Oleic Acid] results in increased abundance of Fatty Acids, Nonesterified] which results in increased expression of ADAM17 mRNA] (PMID 36055749)
- lactucin results in increased expression of and results in decreased phosphorylation of AKT1 protein (PMID 36364182)
- Acetylcysteine inhibits the reaction [lactucin results in decreased expression of BCL2 mRNA] (PMID 34302634)
- Acetylcysteine inhibits the reaction [lactucin results in decreased expression of BCL2 protein] (PMID 34302634)
- Acetylcysteine inhibits the reaction [lactucin results in decreased expression of CFLAR protein] (PMID 34302634)
- CFLAR protein inhibits the reaction [lactucin results in increased cleavage of PARP1 protein] (PMID 34302634)
- lactucin results in decreased expression of and results in increased degradation of CFLAR protein (PMID 34302634)
- lactucin inhibits the reaction [Fatty Acids, Nonesterified results in decreased expression of HADHA mRNA] (PMID 36055749)
- lactucin inhibits the reaction [Fatty Acids, Nonesterified results in decreased expression of HADHA protein] (PMID 36055749)
- lactucin inhibits the reaction [[[Palmitic Acid co-treated with Oleic Acid] results in increased abundance of Fatty Acids, Nonesterified] which results in decreased expression of HADHA mRNA] (PMID 36055749)
- lactucin inhibits the reaction [[[Palmitic Acid co-treated with Oleic Acid] results in increased abundance of Fatty Acids, Nonesterified] which results in decreased expression of HADHA protein] (PMID 36055749)
- lactucin results in increased expression of and results in increased lipidation of MAP1LC3B protein (PMID 36364182)
- lactucin results in increased expression of and results in decreased phosphorylation of MAPK1 protein (PMID 36364182)
- lactucin results in increased expression of and results in decreased phosphorylation of MAPK3 protein (PMID 36364182)
- benzyloxycarbonylvalyl-alanyl-aspartyl fluoromethyl ketone inhibits the reaction [lactucin results in increased cleavage of PARP1 protein] (PMID 34302634)
- lactucin inhibits the reaction [Fatty Acids, Nonesterified results in increased expression of SQSTM1 mRNA] (PMID 36055749)
- lactucin inhibits the reaction [[[Palmitic Acid co-treated with Oleic Acid] results in increased abundance of Fatty Acids, Nonesterified] which results in increased expression of SQSTM1 mRNA] (PMID 36055749)

Effects on cell and tissue processes:
- Acetylcysteine inhibits the reaction [lactucin results in increased apoptotic process], in Kidney, Cell Line, Tumor (PMID 34302634)
- benzyloxycarbonylvalyl-alanyl-aspartyl fluoromethyl ketone inhibits the reaction [lactucin results in increased apoptotic process], in Kidney, Cell Line, Tumor (PMID 34302634)
- CFLAR protein inhibits the reaction [lactucin results in increased apoptotic process], in Kidney, Cell Line, Tumor (PMID 34302634)
- lactucin results in increased apoptotic process, in A549 Cells (PMID 36364182)
- lactucin results in increased apoptotic process, in Lung, Cell Line, Tumor (PMID 36364182)
- lactucin results in increased apoptotic process, in Kidney, Cell Line, Tumor (PMID 34302634)
- lactucin results in decreased cellular metabolic process, in A549 Cells (PMID 36364182)
- lactucin results in decreased cellular metabolic process, in Lung, Cell Line, Tumor (PMID 36364182)
- lactucin results in decreased cellular metabolic process, in Kidney, Cell Line, Tumor (PMID 34302634)
- [lactucin affects mitotic cell cycle process] which affects G0 to G1 transition, in Kidney, Cell Line, Tumor (PMID 34302634)
- [lactucin affects mitotic cell cycle process] which results in increased G0 to G1 transition, in A549 Cells (PMID 36364182)
- [lactucin affects mitotic cell cycle process] which results in increased G0 to G1 transition, in Lung, Cell Line, Tumor (PMID 36364182)
- lactucin inhibits the reaction [[[Palmitic Acid co-treated with Oleic Acid] results in increased abundance of Fatty Acids, Nonesterified] which results in increased lipid droplet formation], in Hep G2 Cells (PMID 36055749)
- lactucin affects mitotic cell cycle process, in A549 Cells (PMID 36364182)
- lactucin affects mitotic cell cycle process, in Lung, Cell Line, Tumor (PMID 36364182)
- lactucin affects mitotic cell cycle process, in Kidney, Cell Line, Tumor (PMID 34302634)
- Acetylcysteine inhibits the reaction [[lactucin results in increased reactive oxygen species metabolic process] which results in increased abundance of Reactive Oxygen Species], in Kidney, Cell Line, Tumor, Intracellular Space (PMID 34302634)
- lactucin results in increased reactive oxygen species metabolic process, in Kidney, Cell Line, Tumor (PMID 34302634)
- [lactucin results in increased reactive oxygen species metabolic process] which results in increased abundance of Reactive Oxygen Species, in Kidney, Cell Line, Tumor, Intracellular Space (PMID 34302634)
- lactucin inhibits the reaction [[[[Palmitic Acid co-treated with Oleic Acid] results in increased abundance of Fatty Acids, Nonesterified] which affects triglyceride metabolic process] which results in increased abundance of Triglycerides], in Hep G2 Cells (PMID 36055749)
